Regulatory role of PI3K signaling pathway in immune cell function
Targeting PI3K Signaling to Overcome Tumor Immunosuppression: Synergistic Strategies to Enhance Cancer Vaccine Efficacy. Ran Cui, et al. Vaccines (Basel). 2025 Mar;13(3). PMC11946485, F2

The regulatory role of PI3K signaling pathway in immune cell function. The PI3K signaling pathway widely regulates the activation, differentiation, and survival of immune cells such as T cells and B cells by integrating signals transmitted by multiple receptors. Its functions include immune cell proliferation, cytokine secretion, and antigen presentation ability, thereby coordinating the dynamic balance of innate and adaptive immune responses, providing support for the body’s immune defense and homeostasis maintenance

Possible Homo sapiens genes, matched automatically to the figure's text: BAX, BCR, EOMES, BCL6, STAT3, CD4, BAD
